# HK3
Type: protein
Organism: Homo sapiens
Identifier: P52790
Protein name: Hexokinase-3

Targets:
HK3 up-regulates the quantity of alpha-D-glucose 6-phosphate(2-) (small molecule) by chemical modification. PMID 16051738
HK3 down-regulates the quantity of α-D-glucose (small molecule) by chemical modification. PMID 16051738